a holo acp domain within [CurG pks] (cpd48689) in ModelSEED biochemistry

formula C14H26N3O8PR2S, charge 0; SMILES *[NH2+][C@@H](COP(=O)([O-])OCC(C)(C)[C@@H](O)C(=O)NCCC(=O)NCCS)C(*)=O

MetaCyc CurG-ACP-Domain

Formed in:
- 2 NADPH + 3 H+ + Malonyl-CoA + curacin intermediate-[CurG pks] + a holo acp domain within [CurH pks] <=> 2 H2O + 2 NADP + CoA + CO2 + curacin intermediate-[CurH pks] + a holo acp domain within [CurG pks] (rxn57529)
Consumed in:
- NADPH + 2 H+ + Malonyl-CoA + a holo acp domain within [CurG pks] + a 2-[(1R,2S)-2-methylcyclopropyl]-4,5-dihydro-1,3-thiazole-4-carboxyl--[L-cysteinyl-carrier protein] <=> NADP + CoA + CO2 + ACP + curacin intermediate-[CurG pks] (rxn58144)